GIMAP4 (Homo sapiens): relations recorded in Comparative Toxicogenomics Database
This database curates links between chemicals and genes. Its gene-to-gene pairs are inferred by rule, often only because both genes are linked to the same chemical, so the cited papers may not show a direct effect.

GIMAP4 is affected by 2,2',4,4'-Tetrabromodiphenyl ether [PMID 31675489]; 2,4,6-tribromophenol [PMID 31675489]; 2,4-dibromophenyl 2,4,6-tribromophenyl ether [PMID 31675489]; 3,3',5,5'-tetrabromobisphenol A [PMID 31675489]; CGP 52608 [PMID 28238834]; Delta(9)-tetrahydrocannabinol [PMID 32103029]; Polystyrenes [PMID 25102311]; S-(1,2-dichlorovinyl)-L-cysteine [PMID 35811015]; all-trans-retinoic acid [PMID 33167477]; benzo[a]pyrene [PMID 27901495]; bisphenol A [PMID 31675489]; decabromodiphenyl ether [PMID 31675489]; doxorubicin [PMID 29803840]; lipopolysaccharide [PMID 35811015]; nickel atom [PMID 23195993]; paracetamol [PMID 21420995]; pioglitazone [PMID 30031879]; valproic acid [PMID 29154799].
GIMAP4 is in a complex with RORA.